MNXR168089: reaction in the MetaNetX namespace

Reaction: (2E)-octadecenoyl-[ACP] + NADPH = octadecanoyl-[ACP] + NADP(+)
Not balanced or not checked.
Compounds:
- (2E)-octadecenoyl-[ACP] (MNXM1091265; rheaG:9655)
- NADPH (MNXM738702; chebi:57783), C21H26N7O17P3, charge -4, SMILES NC(=O)C1=CN([C@@H]2O[C@H](COP(=O)([O-])OP(=O)([O-])OC[C@H]3O[C@@H](N4C=NC5=C4N=CN=C5N)[C@H](OP(=O)([O-])[O-])[C@@H]3O)[C@@H](O)[C@H]2O)C=CC1
- octadecanoyl-[ACP] (MNXM1091266; rheaG:9656)
- NADP(+) (MNXM5; chebi:58349), C21H25N7O17P3, charge -3, SMILES NC(=O)C1=CC=C[N+]([C@@H]2O[C@H](COP(=O)([O-])OP(=O)([O-])OC[C@H]3O[C@@H](N4C=NC5=C4N=CN=C5N)[C@H](OP(=O)([O-])[O-])[C@@H]3O)[C@@H](O)[C@H]2O)=C1

The same reaction in each source database:
- Rhea 41928: (2E)-octadecenoyl-[ACP] + NADPH + H(+) = octadecanoyl-[ACP] + NADP(+)
